Relations of Homo sapiens UGDH-AS1 in Comparative Toxicogenomics Database, through Pathway Commons

UGDH-AS1 is affected by N,N-diethyl-m-toluamide [PMID 28991164]; cisplatin [PMID 27594783]; fipronil [PMID 28991164]; sodium arsenite [PMID 34032870].